# UBA1
Type: protein
Organism: Homo sapiens
Identifier: P22314
Protein name: Ubiquitin-like modifier-activating enzyme 1

Curated causal relations that act on it:
1. CDK1 (Cyclin-dependent kinase 1) up-regulates UBA1 by phosphorylation at Ser4 (sPLSKKRR), Ser835 (ELKATLPsPDKLPGF).
  Evidence (PMID 9099746; Homo sapiens): Ubiquitin-activating enzyme, e1, is phosphorylated in mammalian cells by the protein kinase cdc2. Each serine residue was independently mutated to an alanine and analyzed by two-dimensional electrophoresis;only serine 4 was phosphorylated. Disruption of the basic amino acids within the nls resulted in loss of exclusive nuclear localization and a 90-95% decrease in the phosphorylation of ha1-e1
  Evidence (PMID 7724583; Homo sapiens, HeLa cell): Ubiquitin-activating enzyme, e1, is phosphorylated in mammalian cells by the protein kinase cdc2. Thus, the serine at position 835 is a phosphorylation site. Taking these findings into consideration, we consider that cyclin b might be one of the substrates targeted by the specific ubiquitin conjugation pathway activated by the phosphorylation of e1 with cdc2 kinase.
  Evidence (PMID 7673335; Homo sapiens, breast cancer cell): Ubiquitin-activating enzyme, e1, is phosphorylated in mammalian cells by the protein kinase cdc2. Each serine residue was independently mutated to an alanine and analyzed by two-dimensional electrophoresis;only serine 4 was phosphorylated. Disruption of the basic amino acids within the nls resulted in loss of exclusive nuclear localization and a 90-95% decrease in the phosphorylation of ha1-e1